MNXR104384: O-Succinyl-L-homoserine succinate-lyase (deaminating;2-oxobutanoate-forming)

Reaction: 2-oxobutanoate + H(+) + succinate + NH4(+) = O-succinyl-L-homoserine + H2O
Mass and charge balanced.
Compounds:
- 2-oxobutanoate (MNXM159; chebi:16763), C4H5O3, charge -1, SMILES CCC(=O)C(=O)[O-]
- H(+) (MNXM1; mnx:PROTON), H, charge 1, SMILES [H+]
- succinate (MNXM25; chebi:30031), C4H4O4, charge -2, SMILES O=C([O-])CCC(=O)[O-]
- NH4(+) (MNXM729302; chebi:28938), H4N, charge 1, SMILES [H][N+]([H])([H])[H]
- O-succinyl-L-homoserine (MNXM820; chebi:57661), C8H12NO6, charge -1, SMILES [NH3+][C@@H](CCOC(=O)CCC(=O)[O-])C(=O)[O-]
- H2O (WATER; mnx:WATER), H2O, charge 0, SMILES [H]O[H]
EC numbers: 2.5.1.48 (cystathionine gamma-synthase); 4.2.99.9 (Transferred entry: 2.5.1.48); 4.3.1; 4.3.1.-

The same reaction in each source database:
- BiGG SHSL4h (O-Succinyl-L-homoserine succinate-lyase (deaminating;2-oxobutanoate-forming)): 2-Oxobutanoate + H+ + Ammonium + Succinate = H2O H2O + O-Succinyl-L-homoserine
- BiGG SHSL4r (O succinylhomoserine lyase elimination reversible): 2-Oxobutanoate + H+ + Ammonium + Succinate = H2O H2O + O-Succinyl-L-homoserine
- KEGG R00999 (O-succinyl-L-homoserine succinate-lyase (deaminating; 2-oxobutanoate-forming)): O-Succinyl-L-homoserine + H2O <=> 2-Oxobutanoate + Succinate + Ammonia
- MetaCyc METBALT-RXN: O-succinyl-L-homoserine + H2O => 2-oxobutanoate + succinate + ammonium + H+
- SABIO-RK 1292: H2O + O-Succinyl-L-homoserine = NH3 + Succinate + 2-Oxobutyrate
- ModelSEED rxn00740 (O-Succinyl-L-homoserine succinate-lyase (deaminating; 2-oxobutanoate-forming); 2-oxobutanoate-forming); O-Succinyl-L-homoserine succinate-lyase (adding cysteine); O-Succinyl-L-homoserine succinate-lyase (deaminating; O-Succinyl-L-homoserine succinate-lyase (deaminating;2-oxobutanoate-forming); O-succinylhomoserine (thiol)-lyase; O-succinylhomoserine lyase (elimination); O-succinylhomoserine lyase (elimination), reversible; O-succinylhomoserinelyase-elimination-reversible; R00999): H2O + O-Succinyl-L-homoserine = NH3 + Succinate + H+ + 2-Oxobutyrate
- ModelSEED rxn27994 (METBALT-RXN.d; 2-oxobutanoate-forming); O-Succinyl-L-homoserine succinate-lyase (adding cysteine); O-Succinyl-L-homoserine succinate-lyase (deaminating; O-Succinyl-L-homoserine succinate-lyase (deaminating;2-oxobutanoate-forming); O-succinylhomoserine (thiol)-lyase; O-succinylhomoserine lyase (elimination); O-succinylhomoserine lyase (elimination), reversible; O-succinylhomoserinelyase-elimination-reversible): NH3 + Succinate + H+ + 2-Oxobutyrate = H2O + O-Succinyl-L-homoserine
- ModelSEED rxn30320 (O-Succinyl-L-homoserine succinate-lyase (adding cysteine); 2-oxobutanoate-forming); O-Succinyl-L-homoserine succinate-lyase (deaminating; O-Succinyl-L-homoserine succinate-lyase (deaminating;2-oxobutanoate-forming); O-succinylhomoserine (thiol)-lyase; O-succinylhomoserine lyase (elimination); O-succinylhomoserine lyase (elimination), reversible; O-succinylhomoserinelyase-elimination-reversible; SHSL4r): H2O + O-Succinyl-L-homoserine = NH3 + Succinate + H+ + 2-Oxobutyrate
- ModelSEED rxn34665 (O-Succinyl-L-homoserine succinate-lyase (deaminating;2-oxobutanoate-forming); 2-oxobutanoate-forming); O-Succinyl-L-homoserine succinate-lyase (adding cysteine); O-Succinyl-L-homoserine succinate-lyase (deaminating; O-succinylhomoserine (thiol)-lyase; O-succinylhomoserine lyase (elimination); O-succinylhomoserine lyase (elimination), reversible; O-succinylhomoserinelyase-elimination-reversible; R_SHSL4h): H2O + O-Succinyl-L-homoserine = NH3 + Succinate + H+ + 2-Oxobutyrate
- VMH SHSL4: Water + O-Succinyl-L-homoserine => h + Ammonium + 2-Oxobutanoate + Succinate
- VMH SHSL4r: Water + O-Succinyl-L-homoserine => h + Ammonium + 2-Oxobutanoate + Succinate
